A lipid-related gene of Arabidopsis thaliana (LIPID MAPS Proteome Database).

Similarity: Contains 1 C2 domain.
Domains: C2 domain

Together, these records describe AT2G01540, calcium-dependent lipid-binding domain-containing protein (Arabidopsis thaliana).